A biosynthetic gene cluster
Organism: Penicillium simplicissimum (NCBI taxon 69488)
Biosynthetic class: NRPS, Type I
Locus: LC316945.1, positions 2899-22560
Annotation: completeness unknown, quality questionable.

Genes, in cluster order
okaA (BBB04327.1; 1981 aa, - strand): nonribosomal peptide synthetase. predicted role: biosynthetic; domain order AMP-binding - PCP - Condensation_DCL - PP-binding - Condensation_DCL
okaB (BBB04328.1; 450 aa, + strand): flavin monooxygenase. predicted role: other
okaC (BBB04329.1; 429 aa, - strand): dimethylallyltryptophan synthase. predicted role: biosynthetic; domains dmat
okaD (BBB04330.1; 529 aa, + strand): cytochrome P450. predicted role: biosynthetic, additional; domains p450
okaE (BBB04331.1; 300 aa, + strand): alpha-ketoglutarate-dependent dioxygenase. predicted role: biosynthetic, additional; domains PhyH
okaF (BBB04332.1; 382 aa, + strand): methyltransferase. predicted role: biosynthetic, additional
okaG (BBB04333.1; 538 aa, - strand): cytochrome P450. predicted role: biosynthetic, additional; domains p450

Assembly line
Module Unk01 on okaA (NRPS type1): adenylation selecting tryptophan [Structure-based inference [PMID 29384650]]

References: PMID 29384650

This cluster makes okaramine B (MIBiG BGC0001717).

Compounds
okaramine B: C33H34N4O5, 566.2529 Da; SMILES CO[C@@H]1[C@@]2(O)N(C(=O)\C3=C\C4=C(NC5=CC=CC=C45)C(C)(C)\C=C/N3C2=O)[C@]23[C@H](C)C(C)(C)N2C2=C(C=CC=C2)[C@]13O; database ids npatlas:NPA0505